Increased, Binding of chemicals to 2u (serum)
Key event 714, AOP-Wiki

Level of organisation: Molecular
Organ: serum
Component: process binding (GO:0005488), object major urinary protein (rat) (PR:P02761), action increased
Downstream events: Increased, Accumulation of alpha2u microglobulin (proximal tubular epithelium)

Part of:
- Alpha2u-microglobulin cytotoxicity leading to renal tubular adenomas and carcinomas (in male rat) (AOP 105, as molecular initiating event)